Adenine
Canis lupus familiaris, Comparative Toxicogenomics Database, MeSH D000225

Effects on cell and tissue processes:
- Adenine inhibits the reaction [favipiravir results in increased negative regulation of viral process], in Madin Darby Canine Kidney Cells (PMID 15728892)
